Organism: Oryctolagus cuniculus
Source: PhosphoSitePlus regulatory sites

Modified sites with a known effect (1):
- T5 phosphorylation: ___MERStRELCLNF | domain Sarcolipin | function: molecular association, regulation | protein binding: SERCA2 (induced) | PMID 16461894

Protein: SLN (sarcolipin)
Protein type: Endoplasmic reticulum; Membrane protein, integral
UniProt: P42532
